Rosiglitazone
Sus scrofa, Comparative Toxicogenomics Database, MeSH D000077154

Rosiglitazone results in increased expression of mRNA:
- CD36, CLDN4 (PMID 36596350)

Rosiglitazone results in decreased expression of mRNA:
- CLDN1, PPARG (PMID 36596350)

Rosiglitazone results in decreased expression of protein:
- CLDN1, PPARG (PMID 36596350)

Rosiglitazone results in increased expression of protein:
- CLDN3, CLDN4 (PMID 36596350)

Interactions in context:
- Rosiglitazone inhibits the reaction [deoxynivalenol results in decreased expression of CD36 mRNA] (PMID 36596350)
- T 0070907 inhibits the reaction [Rosiglitazone inhibits the reaction [deoxynivalenol results in decreased expression of CD36 mRNA]] (PMID 36596350)
- PPARG protein affects the reaction [Rosiglitazone inhibits the reaction [deoxynivalenol results in decreased expression of CLDN3 protein]] (PMID 36596350)
- Rosiglitazone inhibits the reaction [deoxynivalenol results in decreased expression of CLDN3 protein] (PMID 36596350)
- T 0070907 inhibits the reaction [Rosiglitazone inhibits the reaction [deoxynivalenol results in decreased expression of CLDN3 protein]] (PMID 36596350)
- PPARG protein affects the reaction [Rosiglitazone inhibits the reaction [deoxynivalenol results in decreased expression of CLDN4 protein]] (PMID 36596350)
- Rosiglitazone inhibits the reaction [deoxynivalenol results in decreased expression of CLDN4 protein] (PMID 36596350)
- T 0070907 inhibits the reaction [Rosiglitazone inhibits the reaction [deoxynivalenol results in decreased expression of CLDN4 protein]] (PMID 36596350)
- Rosiglitazone promotes the reaction [lipopolysaccharide, E coli O55-B5 results in decreased expression of IGF1 protein] (PMID 19474210)
- bisphenol A diglycidyl ether inhibits the reaction [Rosiglitazone promotes the reaction [lipopolysaccharide, E coli O55-B5 results in increased expression of IL6 mRNA]] (PMID 19474210)
- bisphenol A diglycidyl ether inhibits the reaction [Rosiglitazone promotes the reaction [lipopolysaccharide, E coli O55-B5 results in increased expression of IL6 protein]] (PMID 19474210)
- Rosiglitazone affects the reaction [IL6 protein affects the expression of PPARG mRNA] (PMID 20921996)
- Rosiglitazone inhibits the reaction [IL6 protein results in decreased expression of PLIN1 mRNA] (PMID 20921996)
- Rosiglitazone inhibits the reaction [IL6 protein results in increased expression of IL6 mRNA] (PMID 20921996, 20921996)
- Rosiglitazone promotes the reaction [lipopolysaccharide, E coli O55-B5 results in increased expression of IL6 mRNA] (PMID 19474210)
- Rosiglitazone promotes the reaction [lipopolysaccharide, E coli O55-B5 results in increased expression of IL6 protein] (PMID 19474210)
- [Rosiglitazone co-treated with deoxynivalenol] results in decreased expression of PPARG protein (PMID 36596350)
- T 0070907 inhibits the reaction [[Rosiglitazone co-treated with deoxynivalenol] results in decreased expression of PPARG protein] (PMID 36596350)
- bisphenol A diglycidyl ether inhibits the reaction [Rosiglitazone promotes the reaction [lipopolysaccharide, E coli O55-B5 results in increased expression of TNF mRNA]] (PMID 19474210)
- bisphenol A diglycidyl ether inhibits the reaction [Rosiglitazone promotes the reaction [lipopolysaccharide, E coli O55-B5 results in increased expression of TNF protein]] (PMID 19474210)
- Rosiglitazone promotes the reaction [lipopolysaccharide, E coli O55-B5 results in increased expression of TNF mRNA] (PMID 19474210)
- Rosiglitazone promotes the reaction [lipopolysaccharide, E coli O55-B5 results in increased expression of TNF protein] (PMID 19474210)

Effects on cell and tissue processes:
- Rosiglitazone inhibits the reaction [deoxynivalenol results in decreased tight junction organization], in Jejunum, Epithelial Cells, Cell Line (PMID 36596350)
- Rosiglitazone inhibits the reaction [[deoxynivalenol results in decreased tight junction organization] which results in increased transport of fluorescein isothiocyanate dextran], in Jejunum, Epithelial Cells, Cell Line (PMID 36596350)
- T 0070907 inhibits the reaction [Rosiglitazone inhibits the reaction [deoxynivalenol results in decreased tight junction organization]], in Jejunum, Epithelial Cells, Cell Line (PMID 36596350)
- T 0070907 inhibits the reaction [Rosiglitazone inhibits the reaction [[deoxynivalenol results in decreased tight junction organization] which results in increased transport of fluorescein isothiocyanate dextran]], in Jejunum, Epithelial Cells, Cell Line (PMID 36596350)
